Pathway figure: Neural immune regulation in the tumor microenvironment
Paper: Periampullary cancer and neurological interactions: current understanding and future research directions. Yuchen Wang, et al. Front Oncol. 2024;14(NA). PMC10985190, F3
Text mining of the figure suggests these Homo sapiens genes: CD274, NELFCD, PDCD1, RPL17, SNCA, SPATA2, CD8A, CD8B, FGFR3, CCL2, CALCA, S100A12, IL10

Caption: Neural immune regulation in the tumor microenvironment. Sensory neurons secrete CGRP, which acts through the RAMP1 signaling pathway, playing a role in both innate and adaptive inflammatory responses. Upon activation of the RAMP1 receptor, CGRP causes macrophages to release the anti-inflammatory cytokine interleukin (IL)-10, resulting in a reduction of effector CD8+ T lymphocytes. Adrenergic stress from sympathetic nerves leads to the release of norepinephrine and epinephrine, which promote the recruitment of immunosuppressive regulatory T cells (Tregs) and myeloid-derived suppressor cells (MDSCs) to the Tumor Microenvironment (TME). This prevents an effective anti-tumor immune response, facilitating further cancer growth and progression. Some nerve fibers can express immune checkpoint molecules, such as programmed death ligand 1 (PD-L1), which, upon interacting with programmed cell death protein 1 (PD-1), leads to exhaustion of CD8+ T cells in the TME, thereby inhibiting the anti-tumor immune response. Acetylcholine can directly inhibit the production of IFN-γ by CD8+ T cells and promote the shift from Th1 to Th2. Schwann cells (SCs) release chemokine (C-C motif) ligand 2 (CCL2), leading to chemotaxis and specialization of immunosuppressive M2 macrophages. Furthermore, SCs promote the recruitment and immunosuppressive function of myeloid-derived suppressor cells (MDSCs), contributing to cancer progression
